MNXR176298: cyclodextrin glucanotransferase

Reaction: cyclodextrin = Starch
Not balanced or not checked.
Compounds:
- cyclodextrin (MNXM48103; chebi:23456)
- Starch (MNXM725912; seedM:cpd28193)
EC numbers: 2.4.1.19 (cyclomaltodextrin glucanotransferase)

The same reaction in each source database:
- ModelSEED rxn22506 (cyclodextrin glucanotransferase; RXN-12181.c): Starch = Cyclodextrins
- ModelSEED rxn22507 (cyclodextrin glucanotransferase; RXN-12181.e): Starch = Cyclodextrins
